naphthazarin
Caenorhabditis elegans, Comparative Toxicogenomics Database, MeSH C005503

Naphthazarin results in increased activity of promoter:
- gst-4 (PMID 21765926)
